# NAT2 (UniProt Q1HRY5, HMDBP11524)

Organism: Homo sapiens
General function: Involved in acetyltransferase activity
Domains: Acetyltransf_2 (PF00797)

## Associated metabolites
3-Aminosalicylic acid

## Gene Ontology
Function: catalytic activity; transferase activity; transferase activity, transferring acyl groups; transferase activity, transferring acyl groups other than amino-acyl groups; acyltransferase activity; acetyltransferase activity
Process: metabolic process